Equation: D-cellobiose(out) + N(pros)-phospho-L-histidyl-[protein] = 6-phospho-beta-D-glucosyl-(1->4)-D-glucose(in) + L-histidyl-[protein]
Left side:
- D-cellobiose [cellobiose] (outside): CHEBI:17057; formula C12H22O11, charge 0; SMILES OC[C@H]1O[C@@H](O[C@H]2[C@H](O)[C@@H](O)C(O)O[C@@H]2CO)[C@H](O)[C@@H](O)[C@@H]1O
- N(pros)-phospho-L-histidyl-[protein]: GENERIC:9746; reactive part N(pros)-phospho-L-histidine residue (CHEBI:64837)
Right side:
- 6-phospho-beta-D-glucosyl-(1->4)-D-glucose [6-phosphonato-β-D-glucosyl-(1→4)-D-glucose(2−)] (inside): CHEBI:58312; formula C12H21O14P, charge -2; SMILES O=P([O-])([O-])OC[C@H]1O[C@@H](O[C@H]2[C@H](O)[C@@H](O)C(O)O[C@@H]2CO)[C@H](O)[C@@H](O)[C@@H]1O
- L-histidyl-[protein]: GENERIC:9745; reactive part L-histidine residue (CHEBI:29979)
Reaction SMILES (left to right): OC[C@H]1O[C@@H](O[C@H]2[C@H](O)[C@@H](O)C(O)O[C@@H]2CO)[C@H](O)[C@@H](O)[C@@H]1O.*N[C@@H](CC1=CN=CN1P(=O)([O-])[O-])C(*)=O>>O=P([O-])([O-])OC[C@H]1O[C@@H](O[C@H]2[C@H](O)[C@@H](O)C(O)O[C@@H]2CO)[C@H](O)[C@@H](O)[C@@H]1O.*N[C@@H](CC1=CNC=N1)C(*)=O
Status: approved, transport across a membrane, chemically balanced.

Enzymes curated in Swiss-Prot (4 proteins, 4 organisms):
- Aeromonas hydrophila: celA (P55901; by similarity)
- Bacillus subtilis (strain 168): gmuB (O05505; curator inference; PMID:18177310)
- Geobacillus stearothermophilus (Bacillus stearothermophilus): celA (Q45399; curator inference; PMID:8407820)
- Lactococcus lactis subsp. lactis (strain IL1403) (Streptococcus lactis): ptcB (Q9CIF0; curator inference; PMID:21262549)

Literature: PMID:9023916, PMID:8407820, PMID:20056707, PMID:22566508

Enzyme classification: EC 2.7.1.205, protein-N(pi)-phosphohistidine--D-cellobiose phosphotransferase
Gene Ontology function: GO:0022874 protein-N(PI)-phosphohistidine-cellobiose phosphotransferase system transporter activity
Cross-references: MetaCyc RXN-15086; KEGG R11172
Rhea entry RHEA:49292.
